Pentose phosphate pathway in Streptococcus pneumoniae serotype 4 (strain ATCC BAA-334 / TIGR4)

Class: Carbohydrate degradation

Member: Probable transketolase, gene tkt (SP_2030), UniProt P22976, EC 2.2.1.1
  D-sedoheptulose 7-phosphate + D-glyceraldehyde 3-phosphate = aldehydo-D-ribose 5-phosphate + D-xylulose 5-phosphate [RHEA:10508] PMID:38767928
  Cofactors: Mg(2+), Ca(2+), Mn(2+), Co(2+), thiamine diphosphate
  Function: Catalyzes the transfer of a two-carbon ketol group from a ketose donor to an aldose acceptor, via a covalent intermediate with the cofactor thiamine pyrophosphate (PubMed:38767928). Thus, catalyzes the reversible transfer of a two-carbon ketol group from sedoheptulose-7-phosphate to glyceraldehyde-3-phosphate, producing xylulose-5-phosphate and ribose-5-phosphate (PubMed:38767928). Necessary for high-efficiency recombination of chromosomal DNA during genetic transformation (PubMed:2361942).
  Evidence for the pathway: curator inference

Sub-pathway: D-ribose 5-phosphate from D-ribulose 5-phosphate (non-oxidative stage)
Step 1 of 1: Ribose-5-phosphate isomerase A, gene rpiA (SP_0828), UniProt Q97RI7, EC 5.3.1.6
  aldehydo-D-ribose 5-phosphate = D-ribulose 5-phosphate [RHEA:14657]
  Function: Catalyzes the reversible conversion of ribose-5-phosphate to ribulose 5-phosphate.
  Evidence for the pathway: by sequence model

Sub-pathway: D-ribulose 5-phosphate from D-glucose 6-phosphate (oxidative stage)
Step 1 of 3: Glucose-6-phosphate 1-dehydrogenase, gene zwf (SP_1243), UniProt O54537, EC 1.1.1.49
  D-glucose 6-phosphate + NADP(+) = 6-phospho-D-glucono-1,5-lactone + NADPH + H(+) [RHEA:15841]
  Function: Catalyzes the oxidation of glucose 6-phosphate to 6-phosphogluconolactone.
  Evidence for the pathway: by sequence model
